Organism: Arabidopsis thaliana
Source: PlantGSEA

Genes (19):
- AT1G06580 (Pentatricopeptide repeat (PPR) superfamily protein)
- AT1G62590 (pentatricopeptide (PPR) repeat-containing protein)
- AT1G62910 (Pentatricopeptide repeat (PPR) superfamily protein)
- AT1G63070 (pentatricopeptide (PPR) repeat-containing protein)
- AT1G63080 (Pentatricopeptide repeat (PPR) superfamily protein)
- AT1G63130 (Tetratricopeptide repeat (TPR)-like superfamily protein)
- AT1G63150 (Tetratricopeptide repeat (TPR)-like superfamily protein)
- AT1G63230 (Tetratricopeptide repeat (TPR)-like superfamily protein)
- AT1G63330 (Pentatricopeptide repeat (PPR) superfamily protein)
- AT1G63400 (Pentatricopeptide repeat (PPR) superfamily protein)
- AT1G64580 (Pentatricopeptide repeat (PPR) superfamily protein)
- AT3G16710 (Pentatricopeptide repeat (PPR) superfamily protein)
- AT4G26800 (Pentatricopeptide repeat (PPR) superfamily protein)
- AT5G16640 (Pentatricopeptide repeat (PPR) superfamily protein)
- AT5G41170 (Pentatricopeptide repeat (PPR-like) superfamily protein)
- AT5G65560 (Pentatricopeptide repeat (PPR) superfamily protein)
- EMB2654 (Tetratricopeptide repeat (TPR)-like superfamily protein)
- RPF2 (rna processing factor 2)
- RPF3 (Tetratricopeptide repeat (TPR)-like superfamily protein)

Set: GUSTAFSON_MIR161
Predicted targets of miR161 by Gustafson et al. ASRP: The Arabidopsis Small RNA Project Database. Nucleic Acids Res 33, D637-40.
Collection: other
